tert-Butylhydroperoxide
Caenorhabditis elegans, Comparative Toxicogenomics Database, MeSH D020122

Tert-Butylhydroperoxide results in increased expression of mRNA:
- acr-12, acs-17, aip-1, asm-1, cdr-4, ceh-37, cnc-4, cpi-2, cpt-3, cyp-13A1, cyp-13A10, cyp-13A5, cyp-14A5, cyp-32B1, cyp-33C4, cyp-33C5, cyp-33E2, cyp-33E3, cyp-34A9, cyp-37B1, dct-1, dct-7, dhhc-14, dhs-2, dlg-1, dod-3, ech-9, far-7, fbxa-128, fbxa-54, fbxa-79, fip-6, fipr-23, fmo-1, fmo-2, fmo-5, fos-1, frm-2, ftn-1, gem-4, gst-12, gst-14, gst-19, gst-29, gst-35, gst-39, gst-40, haf-7, icl-1, lgg-1, math-20, math-47, mtl-1, nfm-1, nhl-3, nhr-110, nhr-112, nhr-133, nhr-134, nhr-18, nhr-180, nhr-203, nhr-206, nhr-21, nhr-228, nhr-231, nhr-287, nhr-42, nhr-50, nhr-58, nhr-84, nhr-87, nhr-92, nhr-96, nlp-25, nnt-1, oga-1, paf-2, prx-13, prx-5, skr-19, srr-6, sto-1, ttr-17, ttr-23, ttr-26, ttr-37, ugt-4, ugt-51, zig-7 (PMID 19575768)
- K05B2.4 (PMID 23957350)

Tert-Butylhydroperoxide results in decreased expression of mRNA:
- aco-1, act-5, alh-12, alh-9, art-1, bckd-1B, ckc-1, clec-56, daf-36, dct-16, dhs-25, elo-2, elo-5, elo-6, ergi-3, fipr-17, gst-26, gst-27, hgo-1, hpd-1, ife-2, iff-2, ivns-1, ldh-1, math-45, mua-6, nhx-1, nid-1, oat-1, pah-1, pho-1, pmt-2, pxn-2, snt-5, sptl-1, sptl-2, sptl-3, sur-5, tba-9, twk-33, twk-42, ugt-46, ugt-63 (PMID 19575768)
- fat-6, fat-7 (PMID 23957350)

Interactions in context:
- [SKN-1 protein co-treated with tert-Butylhydroperoxide] results in increased expression of ACL-12 mRNA (PMID 19575768)
- CKB-4 protein affects the reaction [tert-Butylhydroperoxide results in increased expression of SKN-1 mRNA] (PMID 19575768)
- [SKN-1 protein co-treated with tert-Butylhydroperoxide] results in increased expression of CLEC-4 mRNA (PMID 19575768)
- FAT-6 protein affects the susceptibility to tert-Butylhydroperoxide (PMID 23957350)
- FAT-7 protein affects the susceptibility to tert-Butylhydroperoxide (PMID 23957350)
- [SKN-1 protein co-treated with tert-Butylhydroperoxide] results in increased expression of FBXA-46 mRNA (PMID 19575768)
- MDT-15 protein affects the reaction [tert-Butylhydroperoxide results in increased expression of FMO-2 mRNA] (PMID 23957350)
- GSR-1 protein affects the susceptibility to tert-Butylhydroperoxide (PMID 23593298)
- MDT-15 protein affects the reaction [tert-Butylhydroperoxide results in increased expression of GST-29 mRNA] (PMID 23957350)
- [SKN-1 protein co-treated with tert-Butylhydroperoxide] results in increased expression of GST-4 mRNA (PMID 19575768)
- [SKN-1 protein co-treated with tert-Butylhydroperoxide] results in increased expression of GST-5 mRNA (PMID 19575768)
- [SKN-1 protein co-treated with tert-Butylhydroperoxide] results in increased expression of GST-7 mRNA (PMID 19575768)
- [SKN-1 protein co-treated with tert-Butylhydroperoxide] results in increased expression of GST-8 mRNA (PMID 19575768)
- GSTO-1 protein results in decreased susceptibility to tert-Butylhydroperoxide (PMID 17901115)
- MDT-15 protein affects the reaction [tert-Butylhydroperoxide results in increased expression of K05B2.4 mRNA] (PMID 23957350)
- [SKN-1 protein co-treated with tert-Butylhydroperoxide] results in increased expression of LYS-7 mRNA (PMID 19575768)
- MDT-15 mutant form results in increased susceptibility to tert-Butylhydroperoxide (PMID 23957350)
- MDT-15 protein affects the reaction [tert-Butylhydroperoxide results in increased expression of TTR-37 mRNA] (PMID 23957350)
- MDT-15 protein affects the susceptibility to tert-Butylhydroperoxide (PMID 23957350)
- [SKN-1 protein co-treated with tert-Butylhydroperoxide] results in increased expression of MOP-25.1 mRNA (PMID 19575768)
- NHR-49 mutant form results in increased susceptibility to tert-Butylhydroperoxide (PMID 23957350)
- NHR-64 mutant form results in increased susceptibility to tert-Butylhydroperoxide (PMID 23957350)
- [SKN-1 protein co-treated with tert-Butylhydroperoxide] results in increased expression of NIT-1 mRNA (PMID 19575768)
- OBR-2 protein affects the reaction [tert-Butylhydroperoxide results in increased expression of SKN-1 mRNA] (PMID 19575768)
- [SKN-1 protein co-treated with tert-Butylhydroperoxide] results in increased expression of PQN-89 mRNA (PMID 19575768)
- [SKN-1 protein co-treated with tert-Butylhydroperoxide] results in increased expression of SDZ-8 mRNA (PMID 19575768)
- [SKN-1 protein co-treated with tert-Butylhydroperoxide] results in increased expression of SPE-26 mRNA (PMID 19575768)
- [SKN-1 protein co-treated with tert-Butylhydroperoxide] results in increased expression of UBC-23 mRNA (PMID 19575768)
- [SKN-1 protein co-treated with tert-Butylhydroperoxide] results in increased expression of UGT-33 mRNA (PMID 19575768)
- [SKN-1 protein co-treated with tert-Butylhydroperoxide] results in increased expression of VEM-1 mRNA (PMID 19575768)
